Type: synthetic organic

Targets:
MMP12 [MMP12] (inhibitor, inhibition, selective; pIC50 8.2; human)
MMP9 [MMP9] (inhibitor, inhibition, selective; pIC50 8.4; human)

Ligand: AZD1236